Type: natural product

Targets:
- CoV Non-structural protein 13 [ORF1ab] (inhibitor, inhibition; pIC50 7.0; sars-cov-2)
- protein disulfide isomerase family A member 3 [PDIA3] (inhibitor, inhibition; pKi 6.5; human; PMID 29425676)
- protein disulfide isomerase family A member 3 [PDIA3] (inhibitor, inhibition; pIC50 5.8; human; PMID 34829762)

Ligand: punicalagin